# BABU_PPV-INFECTED_UP_RNA-VIRUSE_DN

Organism: Arabidopsis thaliana
Source: PlantGSEA

Induced during PPV infection but repressed by infections of other positive sense RNA viruses (Table S8 PubmedID:18613973)

Genes (41):
ERMO2, RD22, ADL6, THIC, EMB2768, UBP18, ARP4, GS2, AT1G09750, ABA1, CP29, EXPB1, AT5G01210, CDKC2, AT5G47210, ACO2, HSF3, CLPB3, SUR1, SBE2.2, LYM1, AT4G10060, AT5G46390, AT4G32330, cpHsc70-2,
GLX1, FBA1, OFP16, AT1G71695, LAX1, AT3G50650, AT1G15290, HB5, SGS3, EXP3, cpHsc70-1, TMK1, AT3G51950, AT4G29020, GAPB, ER

Collection: Literature
